volatile benzenoid biosynthesis I (ester formation)

Source: MetaCyc pathway diagram

Processes:
1. acetyl-CoA + benzyl alcohol => benzyl acetate + coenzyme A
   catalysed by: acetyl-coenzyme A:acetyl alcohol acetyltransferase
2. SAM + benzoate => methyl benzoate + SAH
   catalysed by: S-adenosyl-L-methionine:benzoic acid-salicylic acid carboxymethyltransferase; S-adenosyl-L-methionine:benzoic acid-salicylic acid carboxymethyltransferase (needs or is activated by (-)-methyl jasmonate, alamethicin)
3. benzoyl-CoA + benzyl alcohol => coenzyme A + benzylbenzoate
   catalysed by: benzoyl-coenzyme A:benzyl alcohol benzoyltransferase (inhibited by Cu2+, Mg2+, Zn2+, Co2+, Ca2+); benzoyl-CoA:alcohol benzoyltransferase; benzoyl-CoA:benzyl alcohol/phenylethanol benzoyltransferase
4. salicylate + SAM => SAH + methylsalicylate
   catalysed by: S-adenosyl-L-methionine:benzoic acid-salicylic acid carboxymethyltransferase (needs or is activated by (-)-methyl jasmonate, alamethicin); S-adenosyl-L-methionine:benzoic acid-salicylic acid carboxymethyltransferase

Identifier: PWY-4203
